Phospholipid metabolism in Ehrlichia ruminantium (strain Welgevonden)

Class: Lipid metabolism

Member: Glycerol-3-phosphate acyltransferase, gene plsY (Erum0150), UniProt Q5HCG2, EC 2.3.1.275
  an acyl phosphate + sn-glycerol 3-phosphate = a 1-acyl-sn-glycero-3-phosphate + phosphate [RHEA:34075]
  Location: Cell inner membrane; Multi-pass membrane protein
  Evidence for the pathway: by sequence model
